Organism: Rattus norvegicus
Source: CORUM 5.0

Subunits:
- Kcnd3
- Kcnip1

Complex: Kcnd3-Kcnip1 complex